# Central core disease
KEGG disease H00699
Category: Nervous system disease; Musculoskeletal disease

Central core disease (CCD) is an inherited neuromuscular disorder characterized by central cores on muscle biopsy and clinical features of a congenital myopathy. CCD is usually inherited as an autosomal dominant trait but recessive inheritance has been recently described in few families. The clinical phenotype of dominantly inherited CCD is variable but usually mild and non-progressive; however, more severe forms including the fetal akinesia syndrome have also been reported associated with recessive or de novo dominant mutations. CCD typically presents in infancy with hypotonia and motor developmental delay and is characterized by predominantly proximal weakness pronounced in the hip girdle. CCD is due to mutations in the skeletal muscle ryanodine receptor (RYR1) gene, encoding the principal skeletal muscle sarcoplasmic reticulum calcium release channel (RyR1). Altered excitability and/or changes in calcium homeostasis within muscle cells due to mutation-induced conformational changes of the RyR protein are considered the main pathogenetic mechanisms.

Genes
* RYR1 (ryanodine receptor 1)

Pathways
* Apelin signaling pathway (hsa04371)
* Calcium signaling pathway (hsa04020)

Parent group
* Congenital myopathy

Classification
* Human diseases in ICD-11 classification > 08 Diseases of the nervous system > Diseases of neuromuscular junction or muscle > Primary disorders of muscles > 8C72  Congenital myopathies

Cross-references
* ICD-11: 8C72.02
* MeSH: D020512
* OMIM: 117000

References
* D'Amico A and Bertini E. Congenital myopathies. Curr Neurol Neurosci Rep 8:73-9 (2008) PMID:18367042 [description, gene]
* Treves S et al. Congenital muscle disorders with cores: the ryanodine receptor calcium channel paradigm. Curr Opin Pharmacol 8:319-26 (2008) PMID:18313359 [description, gene]
* Jungbluth H. Central core disease. Orphanet J Rare Dis 2:25 (2007) PMID:17504518 [description, gene]
